Automatic matches of the figure's words to Homo sapiens gene names (unchecked): SMAD2, SMAD3, SMAD7, SMAD4, KLF10
Automatic matches of the figure's words to Mus musculus gene names (unchecked): Smad2, Smad3, Smad7, Smad4, Klf10

Caption: This figure outlines the role of KLF10 protein as a target and as a regulator of the TGFβ-Smad 2,3 signaling pathway. TGFβ binds to its membrane receptors (R2 R1) to activate the Smad signaling pathway. KLF10 (TIEG) is one of the rapid, early response genes whose expression is activated. KLF10 mRNA is rapidly translated into the KLF10 protein, which as a gene transcription repressor inhibits Smad 7 gene expression and, as a gene activator, induces Smad 2 gene expression. The ultimate outcome is a continued activation of the TGFβ-Smad signaling pathway, that is, an extension of the signaling period. The KLF10 mRNA and protein are rapidly turned over, thus the signaling is fine tuned to the KLF10 levels and activity. The steroid, estrogen (E), also induces the expression of KLF10 gene transcription, which is one mechanism of the well documented crosstalk between TGFβ and estrogen signaling.
Paper: Functional role of KLF10 in multiple disease processes. Malayannan Subramaniam, et al. Biofactors. ;36(1):8-18. PMC3104724, F2
Pathway figure: This figure outlines the role of KLF10 protein as a target and as a regulator of the TGFBeta-Smad 2,3 signaling pathway
